Pathway: isopentenyl diphosphate biosynthesis via DXP pathway
Organism: Tolumonas auensis (strain DSM 9187 / NBRC 110442 / TA 4)

Class: Isoprenoid biosynthesis

Sub-pathway: isopentenyl diphosphate from 1-deoxy-D-xylulose 5-phosphate
Step 1 of 6: 1-deoxy-D-xylulose 5-phosphate reductoisomerase, gene dxr (Tola_2105), UniProt C4L858, EC 1.1.1.267
  1-deoxy-D-xylulose 5-phosphate + NADPH + H(+) => 2-C-methyl-D-erythritol 4-phosphate + NADP(+) [RHEA:13717]
  Cofactors: Mg(2+), Mn(2+)
  Function: Catalyzes the NADPH-dependent rearrangement and reduction of 1-deoxy-D-xylulose-5-phosphate (DXP) to 2-C-methyl-D-erythritol 4-phosphate (MEP).
  Evidence for the pathway: by sequence model
Step 2 of 6: 2-C-methyl-D-erythritol 4-phosphate cytidylyltransferase, gene ispD (Tola_2740), UniProt C4LBQ9, EC 2.7.7.60
  2-C-methyl-D-erythritol 4-phosphate + CTP + H(+) = 4-CDP-2-C-methyl-D-erythritol + diphosphate [RHEA:13429]
  Function: Catalyzes the formation of 4-diphosphocytidyl-2-C-methyl-D-erythritol from CTP and 2-C-methyl-D-erythritol 4-phosphate (MEP).
  Evidence for the pathway: by sequence model
Step 3 of 6: 4-diphosphocytidyl-2-C-methyl-D-erythritol kinase, gene ispE (Tola_0819), UniProt C4LBL2, EC 2.7.1.148
  4-CDP-2-C-methyl-D-erythritol + ATP = 4-CDP-2-C-methyl-D-erythritol 2-phosphate + ADP + H(+) [RHEA:18437]
  Function: Catalyzes the phosphorylation of the position 2 hydroxy group of 4-diphosphocytidyl-2C-methyl-D-erythritol.
  Evidence for the pathway: by sequence model
Step 6 of 6: 4-hydroxy-3-methylbut-2-enyl diphosphate reductase, gene ispH (Tola_2952), UniProt C4LD10, EC 1.17.7.4
  isopentenyl diphosphate + 2 oxidized [2Fe-2S]-[ferredoxin] + H2O = (2E)-4-hydroxy-3-methylbut-2-enyl diphosphate + 2 reduced [2Fe-2S]-[ferredoxin] + 2 H(+) [RHEA:24488]
  dimethylallyl diphosphate + 2 oxidized [2Fe-2S]-[ferredoxin] + H2O = (2E)-4-hydroxy-3-methylbut-2-enyl diphosphate + 2 reduced [2Fe-2S]-[ferredoxin] + 2 H(+) [RHEA:24825]
  Cofactors: [4Fe-4S] cluster
  Function: Catalyzes the conversion of 1-hydroxy-2-methyl-2-(E)-butenyl 4-diphosphate (HMBPP) into a mixture of isopentenyl diphosphate (IPP) and dimethylallyl diphosphate (DMAPP). Acts in the terminal step of the DOXP/MEP pathway for isoprenoid precursor biosynthesis.
  Evidence for the pathway: by sequence model
